Drug: Belinostat (USAN/INN)
KEGG drug D08870
Also called: Beleodaq (TN)

Properties
  Formula: C15H14N2O4S
  Exact mass: 318.0674
  Mol weight: 318.35

Efficacy
  Antineoplastic, Histone deacetylase inhibitor

Diseases
  Peripheral T-cell lymphoma

Pathways of the targets
  Cell cycle (hsa04110)
  Notch signaling pathway (hsa04330)
  Pathways in cancer (hsa05200)

Metabolism
  Enzyme: UGT1A1; CYP2A6, CYP2C9, CYP3A4

Class
  Antineoplastic
  DG03133  Histone deacetylase inhibitor
  Metabolizing enzyme substrate
  DG01638  CYP2A6 substrate
  DG01642  CYP2C9 substrate
  DG01633  CYP3A/CYP3A4 substrate
  DG02913  CYP3A4 substrate
  DG02924  UGT substrate
  DG03183  UGT1A1 substrate

Classification
  Anatomical Therapeutic Chemical (ATC) classification > L ANTINEOPLASTIC AND IMMUNOMODULATING AGENTS > L01 ANTINEOPLASTIC AGENTS > L01X OTHER ANTINEOPLASTIC AGENTS > L01XH Histone deacetylase (HDAC) inhibitors > L01XH04 Belinostat
  USP drug classification > Antineoplastics > Molecular Target Inhibitors > Histone Deacetylase (HDAC) Inhibitors > Belinostat
  Drug groups > Antineoplastic > DG03133  Histone deacetylase inhibitor
  Drug groups > Metabolizing enzyme substrate > DG01638  CYP2A6 substrate
  Drug groups > Metabolizing enzyme substrate > DG01642  CYP2C9 substrate
  Drug groups > Metabolizing enzyme substrate > DG01633  CYP3A/CYP3A4 substrate > DG02913  CYP3A4 substrate
  Drug groups > Metabolizing enzyme substrate > DG02924  UGT substrate > DG03183  UGT1A1 substrate
  Target-based classification of drugs > Enzymes > Hydrolases (EC3) > Histone deacetylase > HDAC
  New drug approvals in the USA [br08319.html] > New molecular entities and new therapeutic biological products
  New drug approvals in the USA, Europe and Japan [br08328.html] > Approval dates by FDA, EMA and PMDA
  Drug metabolizing enzymes and transporters [br08309.html] > Drug metabolizing enzymes
  Pharmacogenomic biomarkers [br08341.html] > Polymorphisms and mutations affecting drug response

Comment
  ATC code: L01XH04
  Product: D08870<US>

Cross-references
  CAS: 414864-00-9
  PubChem: 96025553
  PDB-CCD: 5OG[PDBj]
  LigandBox: D08870
